An enzyme

[Reaction]
- (R)[or (S)]-propane-1,2-diol + NAD+ = (R)[or (S)]-lactaldehyde + NADH + H+

[Reactions in KEGG]
- Ethylene glycol + NAD+ <=> Glycolaldehyde + NADH + H+ (R01781)
- Propane-1,2-diol + NAD+ <=> (S)-Lactaldehyde + NADH + H+ (R02257)
- (S)-Propane-1,2-diol + NAD+ <=> (S)-Lactaldehyde + NADH + H+ (R02258)
- (R)-Propane-1,2-diol + NAD+ <=> (R)-Lactaldehyde + NADH + H+ (R03080)

[Substrates]
- (R)-propane-1,2-diol; (S)-propane-1,2-diol; NAD+

[Products]
- (R)-lactaldehyde; (S)-lactaldehyde; NADH; H+

[Pathways]
- Glyoxylate and dicarboxylate metabolism (map00630)
- Propanoate metabolism (map00640)
- Metabolic pathways (map01100)
- Microbial metabolism in diverse environments (map01120)

The enzyme described above: lactaldehyde reductase
EC 1.1.1.77
Class: Oxidoreductases > Acting on the CH-OH group of donors > With NAD+ or NADP+ as acceptor
Systematic name: (R)[or (S)]-propane-1,2-diol:NAD+ oxidoreductase
Also called: propanediol:nicotinamide adenine dinucleotide (NAD) oxidoreductase; L-lactaldehyde:propanediol oxidoreductase

[Orthologs]
- lactaldehyde reductase (fucO, K00048): E. coli fucO

[History]
- EC 1.1.1.77 created 1972

[References]
- TING SM et al. THE METABOLISM OF LACTALDEHYDE. VI. THE REDUCTION OF D- AND L-LACTALDEHYDE IN RAT LIVER. Biochim Biophys Acta 89:217-25 (1964) PMID:14203169
